MNXR206702: reaction in the MetaNetX namespace

Reaction: NADH + (6E,8S,10Z)-8-hydroxy-3-oxohexadecadienoic acid = 3(S),8(S)-dihydroxy-6E,10Z-hexadecadienoate + NAD(+)
Mass and charge balanced.
Compounds:
- NADH (MNXM10; chebi:57945), C21H27N7O14P2, charge -2, SMILES NC(=O)C1=CN([C@@H]2O[C@H](COP(=O)([O-])OP(=O)([O-])OC[C@H]3O[C@@H](N4C=NC5=C4N=CN=C5N)[C@H](O)[C@@H]3O)[C@@H](O)[C@H]2O)C=CC1
- (6E,8S,10Z)-8-hydroxy-3-oxohexadecadienoic acid (MNXM728937; hmdb:HMDB0062366), C16H26O4, charge 0, SMILES CCCCC/C=C\C[C@H](O)/C=C/CCC(=O)CC(=O)O
- 3(S),8(S)-dihydroxy-6E,10Z-hexadecadienoate (MNXM1560380; vmhM:CE5318), C16H27O4, charge -1, SMILES CCCCC/C=C\C[C@H](O)/C=C/CCC(O)CC(=O)[O-]
- NAD(+) (MNXM8; chebi:57540), C21H26N7O14P2, charge -1, SMILES NC(=O)C1=CC=C[N+]([C@@H]2O[C@H](COP(=O)([O-])OP(=O)([O-])OC[C@H]3O[C@@H](N4C=NC5=C4N=CN=C5N)[C@H](O)[C@@H]3O)[C@@H](O)[C@H]2O)=C1

The same reaction in each source database:
- VMH RE3399M: Nicotinamide adenine dinucleotide + 3(S),8(S)-dihydroxy-6E,10Z-hexadecadienoate => h + Nicotinamide adenine dinucleotide - reduced + 3-oxo-8(S)-hydroxy-hexadeca-6E,10Z-dienoate
